Ptdss1, phosphatidylserine synthase 1 (Rattus norvegicus)
=========================================================

Lipid-related gene in the LIPID MAPS Proteome Database (LMP013378). Gene ID 314553. UniProt Q5PQL5.

Synonyms: PSS-1;
Alternate names: phosphatidylserine synthase 1; ptdSer synthase 1; serine-exchange enzyme I;
Map Location: 7q22
EC Number: 2.7.8.29
Catalytic Activity: L-1-phosphatidylethanolamine + L-serine = L-1- phosphatidylserine + ethanolamine.
Function: Catalyzes a base-exchange reaction in which the polar head group of phosphatidylethanolamine (PE) or phosphatidylcholine (PC) is replaced by L-serine. In membranes, PTDSS1 catalyzes mainly the conversion of phosphatidylcholine. Also converts, in vitro and to a lesser extent, phosphatidylethanolamine (By similarity)
Pathway: Phospholipid metabolism; phosphatidylserine biosynthesis.
Similarity: Belongs to the phosphatidyl serine synthase family
Subcellular Location: Endoplasmic reticulum membrane {ECO:0000250}; Multi-pass membrane protein . Note=Highly enriched in the mitochondria-associated membrane (MAM)
KEGG pathways: Glycerophospholipid metabolism; Metabolic pathways
Reactome pathways: Glycerophospholipid biosynthesis; Metabolism; Metabolism of lipids and lipoproteins; Phospholipid metabolism; Synthesis of PS
GO function: transferase activity (IEA)
GO process: phosphatidylserine biosynthetic process (IEA)
GO component: endoplasmic reticulum membrane (IEA); integral component of membrane (IEA)
Domains: Phosphatidyl serine synthase